2-dehydro-D-erythronate isomerase
KEGG reaction R11722

Equation:
2-Dehydro-D-erythronate <=> 3-Dehydro-L-threonate

Compounds:
  3-Dehydro-L-threonate (C03064, C4H6O5)
  2-Dehydro-D-erythronate (C21617, C4H6O5)

Substrate-product pairs:
  3-Dehydro-L-threonate / 2-Dehydro-D-erythronate (RC03487)

Enzymes:
  2-dehydrotetronate isomerase (EC 5.3.1.35)

Orthologs:
  2-dehydrotetronate isomerase (otnI, K22131): E. coli ygbM
